# leukemia

Organism: Homo sapiens
Source: PhosphoSitePlus disease-associated sites

Proteins with increased modification (3):
- ABL1 (ABL proto-oncogene 1, non-receptor tyrosine kinase): Y257-p translocation; Y257-p increased (elevated in drug resistant leukemias with T315I mutations in Abl, and is associated with increased oncogenicity); PMID 15256422, 17164333
- ACAT1 (acetyl-CoA acetyltransferase 1): Y407-p increased; PMID 27867011
- MYC (MYC proto-oncogene, bHLH transcription factor): S62-p increased; PMID 16855632
